Subunit: NSDHL
Organism: Homo sapiens

Complexes listed under this subunit:
NSDHL x2 [PDB; PDB:6jkh, PDB:6jkg]